Organism: Actinobacillus succinogenes (strain ATCC 55618 / DSM 22257 / CCUG 43843 / 130Z)

Sub-pathway: L-arginine from L-ornithine and carbamoyl phosphate
Step 2 of 3: Argininosuccinate synthase, gene argG (Asuc_0985), UniProt A6VN06, EC 6.3.4.5
  L-citrulline + L-aspartate + ATP = 2-(N(omega)-L-arginino)succinate + AMP + diphosphate + H(+) [RHEA:10932]
  Location: Cytoplasm
  Evidence for the pathway: by sequence model
Step 3 of 3: Argininosuccinate lyase, gene argH (Asuc_0253), UniProt A6VKY5, EC 4.3.2.1
  2-(N(omega)-L-arginino)succinate = fumarate + L-arginine [RHEA:24020]
  Location: Cytoplasm
  Evidence for the pathway: by sequence model

Sub-pathway: N(2)-acetyl-L-ornithine from L-glutamate
Step 1 of 4: Amino-acid acetyltransferase, gene argA (Asuc_0891), UniProt A6VMR4, EC 2.3.1.1
  L-glutamate + acetyl-CoA = N-acetyl-L-glutamate + CoA + H(+) [RHEA:24292]
  Location: Cytoplasm
  Evidence for the pathway: by sequence model
Step 2 of 4: Acetylglutamate kinase, gene argB (Asuc_0254), UniProt A6VKY6, EC 2.7.2.8
  N-acetyl-L-glutamate + ATP = N-acetyl-L-glutamyl 5-phosphate + ADP [RHEA:14629]
  Location: Cytoplasm
  Function: Catalyzes the ATP-dependent phosphorylation of N-acetyl-L-glutamate.
  Evidence for the pathway: by sequence model

Pathway: L-arginine biosynthesis (amino-acid biosynthesis) in Actinobacillus succinogenes (strain ATCC 55618 / DSM 22257 / CCUG 43843 / 130Z).
